P(1),P(5)-di(adenosine-5'-)pentaphosphate
Homo sapiens, Comparative Toxicogenomics Database, MeSH C012275

Interactions in context:
- P(1),P(5)-di(adenosine-5'-)pentaphosphate inhibits the reaction [Adenosine Diphosphate binds to and results in decreased activity of CFTR protein] (PMID 15684079)
- manganese chloride promotes the reaction [NUDT10 protein results in increased metabolism of P(1),P(5)-di(adenosine-5'-)pentaphosphate] (PMID 12121577)
- NUDT10 protein results in increased metabolism of P(1),P(5)-di(adenosine-5'-)pentaphosphate (PMID 12121577)
- [NUDT10 protein results in increased metabolism of P(1),P(5)-di(adenosine-5'-)pentaphosphate] which results in increased chemical synthesis of adenosine 5'-tetraphosphate (PMID 12121577)
- [NUDT10 protein results in increased metabolism of P(1),P(5)-di(adenosine-5'-)pentaphosphate] which results in increased chemical synthesis of Adenosine Monophosphate (PMID 12121577)
- manganese chloride promotes the reaction [NUDT11 protein results in increased metabolism of P(1),P(5)-di(adenosine-5'-)pentaphosphate] (PMID 12121577)
- NUDT11 protein results in increased metabolism of P(1),P(5)-di(adenosine-5'-)pentaphosphate (PMID 12121577)
- [NUDT11 protein results in increased metabolism of P(1),P(5)-di(adenosine-5'-)pentaphosphate] which results in increased chemical synthesis of adenosine 5'-tetraphosphate (PMID 12121577)
- [NUDT11 protein results in increased metabolism of P(1),P(5)-di(adenosine-5'-)pentaphosphate] which results in increased chemical synthesis of Adenosine Monophosphate (PMID 12121577)

Effects on cell and tissue processes:
- P(1),P(5)-di(adenosine-5'-)pentaphosphate promotes the reaction [[triphenylphosphine binds to n-decyl alcohol binds to 2,5-dihydroxybenzoic acid] which results in decreased positive regulation of ATP biosynthetic process], in Mammary Glands, Human, Cell Line, Tumor (PMID 27554043)
- P(1),P(5)-di(adenosine-5'-)pentaphosphate promotes the reaction [[triphenylphosphine binds to n-decyl alcohol binds to protocatechuic acid] which results in decreased positive regulation of ATP biosynthetic process], in Mammary Glands, Human, Cell Line, Tumor (PMID 27554043)
